Reaction: coumarin 120 + t-Butyloxycarbonyl-Ile-Glu-Gly-Arg = t-Butyloxycarbonyl-Ile-Glu-Gly-Arg-4-methylcoumarin-7-ylamide + H2O
Not balanced or not checked.
Compounds:
- coumarin 120 (MNXM16857; chebi:51771), C10H9NO2, charge 0, SMILES CC1=CC(=O)OC2=CC(N)=CC=C12
- t-Butyloxycarbonyl-Ile-Glu-Gly-Arg (MNXM169197; sabiorkM:26883)
- t-Butyloxycarbonyl-Ile-Glu-Gly-Arg-4-methylcoumarin-7-ylamide (MNXM169198; sabiorkM:26884), C34H50N8O10, charge 0, SMILES CC[C@H](C)[C@H](N=C(O)OC(C)(C)C)C(O)=N[C@@H](CCC(=O)O)C(O)=NCC(O)=NC(=O)[C@H](CCCNC(=N)N)NC1=CC2=C(C=C1)C(C)=CC(=O)O2
- H2O (WATER; mnx:WATER), H2O, charge 0, SMILES [H]O[H]

The same reaction in each source database:
- SABIO-RK: H2O + t-Butyloxycarbonyl-Ile-Glu-Gly-Arg-4-methylcoumarin-7-ylamide = NH2Mec + t-Butyloxycarbonyl-Ile-Glu-Gly-Arg

Names: coagulation factor Xa
EC numbers: 3.4.21; 3.4.21.6 (coagulation factor Xa)
Source identifiers: SABIO-RK 11723
MetaNetX MNXR130737
